NO-independent stimulators and activators of soluble guanylate cyclase: discovery and therapeutic potential
NO-independent stimulators and activators of soluble guanylate cyclase: discovery and therapeutic potential. Oleg V. Evgenov, et al. Nat Rev Drug Discov. ;5(9):755-768. PMC2225477, Figure 1

Nitric oxide (NO) is synthesized enzymatically from the amino acid l-arginine by three isoforms of NO synthase (NOS), including endothelial NOS (eNOS). Minute amounts of endogenously produced or exogenously administered NO activate soluble guanylate cyclase (sGC), which converts GTP to cyclic GMP, mediating various physiological and tissue protective effects. Degradation of cGMP to GMP is catalysed by several phosphodiesterase (PDE) families. Excessive amounts of NO produced under pathological conditions associated with increased inflammation and oxidative stress react avidly with superoxide anion (•O2−), to form peroxynitrite (ONOO−). Peroxynitrite, in concert with other oxidants, induces cell damage via lipid peroxidation, inactivation of enzymes and other proteins by oxidation and nitration, and activation of matrix metalloproteinases (MMP) and the nuclear enzyme poly(ADP-ribose) polymerase (PARP), which ultimately leads to cellular dysfunction and death. NO–sGC–cGMP signalling can be compromised either by reducing the bioavailability of NO (for example, via chemical interaction of NO with •O2−) or by altering the redox state of sGC itself (for example, through oxidative stress or the action of peroxynitrite), thereby making it unresponsive to endogenous NO and NO-releasing drugs. Two novel drug classes seem to be able to overcome these obstacles: sGC stimulators (stimulate sGC directly and enhance sensitivity of the reduced enzyme to low levels of bioavailable NO) and sGC activators (activate the NO-unresponsive, haem-oxidized or haem-free enzyme). Other potential therapeutic approaches that modulate this pathway are also shown (dotted lines).
